Organism: Cenarchaeum symbiosum (strain A)

Member: Fructose-1,6-bisphosphate aldolase/phosphatase, gene fbp (CENSYa_0564), UniProt A0RV30, EC 3.1.3.11, 4.1.2.13
  beta-D-fructose 1,6-bisphosphate + H2O = beta-D-fructose 6-phosphate + phosphate [RHEA:11064] PMID:20348906
  beta-D-fructose 1,6-bisphosphate = D-glyceraldehyde 3-phosphate + dihydroxyacetone phosphate [RHEA:14729] PMID:20348906
  Cofactors: Mg(2+)
  Function: Catalyzes two subsequent steps in gluconeogenesis: the aldol condensation of dihydroxyacetone phosphate (DHAP) and glyceraldehyde-3-phosphate (GA3P) to fructose-1,6-bisphosphate (FBP), and the dephosphorylation of FBP to fructose-6-phosphate (F6P).
  Evidence for the pathway: curator inference (PMID:20348906)
Member: Triosephosphate isomerase, gene tpiA (CENSYa_1177), UniProt O74044, EC 5.3.1.1
  D-glyceraldehyde 3-phosphate = dihydroxyacetone phosphate [RHEA:18585]
  Location: Cytoplasm
  Function: Involved in the gluconeogenesis. Catalyzes stereospecifically the conversion of dihydroxyacetone phosphate (DHAP) to D-glyceraldehyde-3-phosphate (G3P).
  Evidence for the pathway: by sequence model

Pathway: gluconeogenesis (carbohydrate biosynthesis) in Cenarchaeum symbiosum (strain A).
